Pathway: L-valine biosynthesis
Organism: Methanosphaera stadtmanae (strain ATCC 43021 / DSM 3091 / JCM 11832 / MCB-3)

Class: Amino-acid biosynthesis

Sub-pathway: L-valine from pyruvate
Step 2 of 4: Ketol-acid reductoisomerase (NADP(+)), gene ilvC (Msp_0022), UniProt Q2NI95, EC 1.1.1.86
  (2R)-2,3-dihydroxy-3-methylbutanoate + NADP(+) = (2S)-2-acetolactate + NADPH + H(+) [RHEA:22068]
  (2R,3R)-2,3-dihydroxy-3-methylpentanoate + NADP(+) = (S)-2-ethyl-2-hydroxy-3-oxobutanoate + NADPH + H(+) [RHEA:13493]
  Cofactors: Mg(2+)
  Evidence for the pathway: by sequence model
Step 3 of 4: Dihydroxy-acid dehydratase, gene ilvD (Msp_1576), UniProt Q2NE10, EC 4.2.1.9
  (2R)-2,3-dihydroxy-3-methylbutanoate => 3-methyl-2-oxobutanoate + H2O [RHEA:24809]
  (2R,3R)-2,3-dihydroxy-3-methylpentanoate => (S)-3-methyl-2-oxopentanoate + H2O [RHEA:27694]
  Cofactors: [2Fe-2S] cluster, Mg(2+)
  Function: Functions in the biosynthesis of branched-chain amino acids. Catalyzes the dehydration of (2R,3R)-2,3-dihydroxy-3-methylpentanoate (2,3-dihydroxy-3-methylvalerate) into 2-oxo-3-methylpentanoate (2-oxo-3-methylvalerate) and of (2R)-2,3-dihydroxy-3-methylbutanoate (2,3-dihydroxyisovalerate) into 2-oxo-3-methylbutanoate (2-oxoisovalerate), the penultimate precursor to L-isoleucine and L-valine, respectively.
  Evidence for the pathway: by sequence model
